Obscn (MGI:MGI:2681862)
Organism: Mus musculus
Type: Gene Ontology causal activity model

Annotated activities:
- Obscn has ankyrin binding [GO_REF:0000008]
Other statements:
- Obscn (located in Z disc) [GO_REF:0000008]
- Obscn (located in striated muscle myosin thick filament) [GO_REF:0000008]